Compound: 2-Amino-2-deoxy-D-gluconate
KEGG compound C03752
Also called: D-Glucosaminate; D-Glucosaminic acid; Glucosaminate

Properties:
- Formula: C6H13NO6
- Exact mass: 195.0743
- Mol weight: 195.17

Reactions:
- 2-Amino-2-deoxy-D-gluconate <=> 2-Dehydro-3-deoxy-D-gluconate + Ammonia (R01544, EC 4.3.1.9)
- D-Glucosamine + Oxygen + H2O <=> 2-Amino-2-deoxy-D-gluconate + Hydrogen peroxide (R01962, EC 1.1.3.-)
- 2-Amino-2-deoxy-D-gluconate <=> Aminosugar (R04299)
- 2-Amino-2-deoxy-D-gluconate + Protein N(pi)-phospho-L-histidine <=> D-Glucosaminate-6-phosphate + Protein histidine (R10407, EC 2.7.1.203)
- 2-Amino-2-deoxy-D-gluconate <=> (2Z,4S,5R)-2-Amino-4,5,6-trihydroxyhex-2-enoate + H2O (R10773, EC 4.3.1.9)

Pathways:
- Pentose phosphate pathway (map00030)
- Metabolic pathways (map01100)
- Microbial metabolism in diverse environments (map01120)
- Phosphotransferase system (PTS) (map02060)

Classification:
- Compounds with biological roles > Carbohydrates > Monosaccharides > Sugar acids

Cross-references:
- CAS: 3646-68-2
- PubChem: 6511
- ChEBI: 17784
- J-GLOBAL: J205.566J
